A drug

Properties:
  Formula: C72H104O48S8. 8Na
  Exact mass: 2176.2644
  Mol weight: 2178.02

Efficacy:
  Antidote (muscle relaxants)

This drug is Sugammadex sodium (JAN/USAN).
KEGG drug D05940
Also called: Bridion (TN)

Classification:
  Anatomical Therapeutic Chemical (ATC) classification > V VARIOUS > V03 ALL OTHER THERAPEUTIC PRODUCTS > V03A ALL OTHER THERAPEUTIC PRODUCTS > V03AB Antidotes > V03AB35 Sugammadex
  Therapeutic category of drugs in Japan > 3  Agents affecting metabolism > 39  Other agents affecting metabolism > 392  Antidotes > 3929  Others
  New drug approvals in the USA [br08319.html] > New molecular entities and new therapeutic biological products
  New drug approvals in Europe [br08329.html] > European public assessment reports (EPAR) authorised medicine
  New drug approvals in Japan [br08318.html] > Drugs with new active ingredients
  New drug approvals in the USA, Europe and Japan [br08328.html] > Approval dates by FDA, EMA and PMDA

Comment:
  Reversal agent for neuromuscular blocking agents
  Therapeutic category: 3929
  ATC code: V03AB35
  Product: D05940<JP/US>

Cross-references:
  CAS: 343306-79-6
  PubChem: 47207598
  LigandBox: D05940
